Organism: Homo sapiens
Source: CellChatDB v2

Ligand -> receptor pairs (+ joins subunits):
1. GRN -> SORT1 (secreted signaling; PMID 29555433)

Ligand-side genes: GRN (Progranulin)
Receptor genes: SORT1 (Sortilin)

Signalling family: GRN signalling